Organism: Chromohalobacter israelensis (strain ATCC BAA-138 / DSM 3043 / CIP 106854 / NCIMB 13768 / 1H11) (Chromohalobacter salexigens)

Member: Anhydro-N-acetylmuramic acid kinase, gene anmK (Csal_3051), UniProt Q1QT13, EC 2.7.1.170
  1,6-anhydro-N-acetyl-beta-muramate + ATP + H2O = N-acetyl-D-muramate 6-phosphate + ADP + H(+) [RHEA:24952]
  Function: Catalyzes the specific phosphorylation of 1,6-anhydro-N-acetylmuramic acid (anhMurNAc) with the simultaneous cleavage of the 1,6-anhydro ring, generating MurNAc-6-P. Is required for the utilization of anhMurNAc either imported from the medium or derived from its own cell wall murein, and thus plays a role in cell wall recycling.
  Evidence for the pathway: by sequence model

Pathway: 1,6-anhydro-N-acetylmuramate degradation (amino-sugar metabolism) in Chromohalobacter israelensis (strain ATCC BAA-138 / DSM 3043 / CIP 106854 / NCIMB 13768 / 1H11) (Chromohalobacter salexigens).
